Organism: Oryza sativa subsp. japonica (Rice)

Member: NPL4-like protein, gene Os01g0377700, UniProt Q9AS33
  Location: Endoplasmic reticulum
  Function: May be part of a complex that binds ubiquitinated proteins and that is necessary for the export of misfolded proteins from the ER to the cytoplasm, where they are degraded by the proteasome.

Pathway: proteasomal ubiquitin-dependent pathway (protein degradation) in Oryza sativa subsp. japonica (Rice).
